LysG regulon
Corynebacterium diphtheriae NCTC 13129, RegPrecise 3

Biological process: Amino acid efflux
Effector: Lysine; Histidine; Arginine
Regulator family: LysR
Regulator locus tag: DIP1092
Regulog: LysG - Corynebacteriaceae
Regulator type: Transcription factor
Size: 2 genes in 2 operons
Method: comparative genomics reconstruction; positions are relative to the first gene's start codon

Regulated operons:
Operon lysG
  Site: TGAATCCGCTTCA at 1 (score 5.2)
  lysG (DIP1092): Lysine transport transcriptional regulatory protein LysG, LysR
Operon lysE
  Site: TGAAGCGGATTCA at -84 (score 5.2)
  lysE (DIP1091): Lysine export protein
